# Csnk1g2 (casein kinase 1, gamma 2)

Organism: Mus musculus
Source: PhosphoSitePlus regulatory sites

Modified sites with a known effect (2):
- S211 phosphorylation: IPYREHKsLTGTARY | domain Pkinase | function: molecular association, regulation; phosphorylation | protein binding: RIPK3 (induced) | note: inhibits phosphorylation of MLKL, binding to RIPK3 inhibits RIPK3 binding to RIPK1 | PMID 33206046
- T215 phosphorylation: EHKSLTGtARYMSIN | domain Pkinase | function: molecular association, regulation; phosphorylation | protein binding: RIPK3 (induced) | note: inhibits phosphorylation of MLKL, binding to RIPK3 inhibits RIPK3 binding to RIPK1 | PMID 33206046

Protein type: EC 2.7.11.1; KINASE; Kinase, protein; Protein kinase, CK1; Protein kinase, Ser/Thr (non-receptor)
UniProt: Q8BVP5
